PDGFR-beta signaling pathway (part 4 of 5)
Source: NCI Pathway Interaction Database, through Pathway Commons. Organism: Homo sapiens.
Pathway Commons derived these pairs by rule from the database's reactions. Any PMIDs belong to those reactions, and may not test the pair.

Network:
- SRC changes the state of ABI1 [PMID 1374684, 1381348, 1652056, 2466336, 2833705, 7543144 and 163 more]; ABI2 [PMID 1374684, 1381348, 1652056, 2466336, 2833705, 7543144 and 151 more]; ADAP1 [PMID 1652056, 7982920, 8052307, 9029085, 9307042, 9593664 and 24 more]; AKT1 [PMID 1374684, 1381348, 1652056, 2466336, 2833705, 7543144 and 192 more]; AKT2 [PMID 1374684, 1381348, 1652056, 2466336, 2833705, 7543144 and 152 more]; AKT3 [PMID 1374684, 1381348, 1652056, 2466336, 2833705, 7543144 and 147 more]; APC [PMID 1652056, 7982920, 8052307, 9029085, 9307042, 9593664 and 24 more]; ARAP3 [PMID 1652056, 7982920, 8052307, 9029085, 9307042, 9593664 and 24 more]; ARF6 [PMID 1652056, 7982920, 8052307, 9029085, 9307042, 9417041 and 39 more]; ARFGAP1 [PMID 1708307, 8125934, 8316840, 8903320, 9115251, 9388229 and 14 more]; ARHGEF4 [PMID 1652056, 7982920, 8052307, 9029085, 9307042, 9593664 and 25 more]; BRK1, CYFIP2, NCKAP1, WASF2 [PMID 1374684, 1381348, 1652056, 2466336, 2833705, 7543144 and 159 more]; BTK [PMID 1374684, 1381348, 1652056, 2466336, 2833705, 7543144 and 159 more]; CALM1, CALM2, CALM3 [PMID 1708307, 8125934, 8316840, 8639568, 8903320, 9115251 and 21 more]; CHN2 [PMID 1708307, 8125934, 8316840, 8903320, 9115251, 9398617 and 15 more]; CYTH1 [PMID 1652056, 7982920, 8052307, 9029085, 9072969, 9307042 and 25 more]; CYTH2 [PMID 1652056, 7982920, 8052307, 9029085, 9072969, 9307042 and 27 more]; CYTH3 [PMID 1652056, 7982920, 8052307, 9029085, 9072969, 9307042 and 28 more]; DOK1 [PMID 1652056, 7982920, 8052307, 9029085, 9307042, 9593664 and 47 more]; EPS8 [PMID 1652056, 7982920, 8052307, 9029085, 9307042, 9593664 and 52 more]; GAB1 [PMID 1374684, 1381348, 1652056, 2466336, 2833705, 7543144 and 202 more]; GSN [PMID 1652056, 7982920, 8052307, 8744948, 9029085, 9307042 and 27 more]; HRAS [PMID 1379346, 1549362, 1604323, 1652056, 1708307, 2116237 and 169 more]; ITK [PMID 1374684, 1381348, 1652056, 2466336, 2833705, 7543144 and 147 more]; KRAS [PMID 1604323, 1708307, 7542586, 7898932, 8125934, 8223433 and 82 more]; MTOR [PMID 1652056, 7982920, 8052307, 9029085, 9307042, 9593664 and 27 more]; NFATC2 [PMID 1708307, 8125934, 8316840, 8903320, 9115251, 9398617 and 14 more]; NRAS [PMID 1379346, 1604323, 1708307, 7542586, 7898932, 8125934 and 87 more]; PDPK1 [PMID 1374684, 1381348, 1652056, 2466336, 2833705, 7543144 and 154 more]; PIK3CA [PMID 1652056, 7982920, 8052307, 9029085, 9307042, 9593664 and 35 more].
- SRC changes the state of PRKCA [PMID 1334462, 1708307, 2196173, 8125934, 8316840, 8319594 and 26 more]; PRKCB [PMID 1334462, 1708307, 2196173, 8125934, 8316840, 8319594 and 20 more]; PRKCD [PMID 1334462, 1708307, 2196173, 7499357, 7935392, 8125934 and 103 more]; PRKCE [PMID 1334462, 1708307, 2196173, 7737351, 8125934, 8316840 and 25 more]; PRKCG [PMID 1708307, 8125934, 8316840, 8319594, 8903320, 9115251 and 16 more]; PRKCH [PMID 1708307, 8125934, 8316840, 8319594, 8903320, 9115251 and 14 more]; PRKCQ [PMID 1334462, 1708307, 2196173, 3919143, 8125934, 8316840 and 27 more]; PRRT2 [PMID 1708307, 8125934, 8316840, 8903320, 9115251, 9398617 and 15 more]; RAC1 [PMID 1374684, 1381348, 1652056, 2466336, 2833705, 7479768 and 323 more]; RASGRP1 [PMID 1334462, 1708307, 2196173, 8125934, 8316840, 8903320 and 21 more]; RASGRP2 [PMID 1334462, 1708307, 2196173, 8125934, 8316840, 8903320 and 21 more]; RHOA [PMID 1374684, 1381348, 2466336, 2833705, 7479768, 7543144 and 208 more]; RRAS [PMID 1708307, 7997267, 8125934, 8316840, 8903320, 9032297 and 29 more]; SGK1 [PMID 1652056, 7982920, 8052307, 9029085, 9307042, 9593664 and 25 more]; SOS1 [PMID 1374684, 1381348, 1652056, 2466336, 2833705, 7543144 and 167 more]; STAT3 [PMID 8626374, 9153303, 9154828, 9305919, 9344858, 9355737 and 423 more]; TRPC3 [PMID 1334462, 1708307, 2196173, 8125934, 8316840, 8903320 and 19 more]; VAV2 [PMID 1374684, 1381348, 1652056, 2466336, 2833705, 7543144 and 164 more]; WASF1 [PMID 1374684, 1381348, 1652056, 2466336, 2833705, 7543144 and 152 more].
- SYK changes the state of ARFGAP1 [PMID 1319997, 1708307, 2558572, 3144974, 8125934, 8316840 and 21 more]; CALM1, CALM2, CALM3 [PMID 1319997, 1708307, 2558572, 3144974, 8125934, 8316840 and 23 more]; CHN2 [PMID 1319997, 1708307, 2558572, 3144974, 8125934, 8316840 and 21 more]; HRAS [PMID 1319997, 1379346, 1708307, 2558572, 3144974, 7637786 and 51 more]; KRAS [PMID 1319997, 1708307, 2558572, 3144974, 8125934, 8316840 and 27 more]; NFATC2 [PMID 1319997, 1708307, 2558572, 3144974, 8125934, 8316840 and 21 more]; NRAS [PMID 1319997, 1379346, 1708307, 2558572, 3144974, 8125934 and 31 more]; PRKCA [PMID 1319997, 1374290, 1376928, 1599430, 1705565, 1708307 and 48 more]; PRKCB [PMID 1319997, 1374290, 1376928, 1599430, 1705565, 1708307 and 39 more]; PRKCD [PMID 1319997, 1374290, 1376928, 1599430, 1705565, 1708307 and 38 more]; PRKCE [PMID 1319997, 1374290, 1376928, 1599430, 1705565, 1708307 and 38 more]; PRKCG [PMID 1319997, 1374290, 1376928, 1599430, 1705565, 1708307 and 35 more]; PRKCH [PMID 1319997, 1374290, 1376928, 1599430, 1705565, 1708307 and 32 more]; PRKCQ [PMID 1319997, 1374290, 1376928, 1599430, 1705565, 1708307 and 38 more]; PRRT2 [PMID 1319997, 1708307, 2558572, 3144974, 8125934, 8316840 and 22 more]; RASGRP1 [PMID 1319997, 1374290, 1376928, 1599430, 1705565, 1708307 and 40 more]; RASGRP2 [PMID 1319997, 1374290, 1376928, 1599430, 1705565, 1708307 and 34 more]; RRAS [PMID 1319997, 1708307, 2558572, 3144974, 8125934, 8316840 and 29 more]; TRPC3 [PMID 1319997, 1374290, 1376928, 1599430, 1705565, 1708307 and 36 more]; VAV2 [PMID 1374684, 1381348, 1708307, 2466336, 2833705, 7518558 and 138 more].
- TRPC3 changes the state of MAPK1, MAPK3 [PMID 1330321, 1883394, 7898932, 7992057, 8125934, 8223433 and 84 more]; PRKCA [PMID 1309948, 1883394, 2457808, 2844759, 5961668, 6218823 and 82 more]; SPHK1 [PMID 1883394, 8125934, 9846481, 10463951, 10677043, 11287959 and 11 more].
- USP6NL changes the state of RAB5A [PMID 11099046, 11703925, 15152255, 16423831].
- VAV1 changes the state of ABI1 [PMID 1372019, 1374684, 1381348, 1652056, 2466336, 2833705 and 168 more]; ABI2, WASF1 [PMID 1372019, 1374684, 1381348, 1652056, 2466336, 2833705 and 156 more]; ADAP1 [PMID 1652056, 7982920, 8052307, 9029085, 9307042, 9593664 and 24 more]; AKT1 [PMID 1372019, 1374684, 1381348, 1652056, 2466336, 2833705 and 188 more]; AKT2 [PMID 1372019, 1374684, 1381348, 1652056, 2466336, 2833705 and 154 more]; AKT3 [PMID 1372019, 1374684, 1381348, 1652056, 2466336, 2833705 and 149 more]; APC, ARHGEF4 [PMID 1652056, 7982920, 8052307, 9029085, 9307042, 9593664 and 24 more]; ARAP3 [PMID 1652056, 7982920, 8052307, 9029085, 9307042, 9593664 and 24 more]; ARF6 [PMID 1652056, 7982920, 8052307, 9029085, 9307042, 9593664 and 27 more]; ARFGAP1 [PMID 1708307, 8125934, 8316840, 8903320, 9115251, 9388229 and 14 more]; BRK1, CYFIP2, NCKAP1, WASF2 [PMID 1372019, 1374684, 1381348, 1652056, 2466336, 2833705 and 164 more]; BTK [PMID 1372019, 1374684, 1381348, 1652056, 2466336, 2833705 and 161 more]; CALM1, CALM2, CALM3 [PMID 1708307, 8125934, 8316840, 8903320, 9115251, 9398617 and 16 more]; CHN2 [PMID 1708307, 8125934, 8316840, 8903320, 9115251, 9398617 and 14 more]; CYTH1 [PMID 1652056, 7982920, 8052307, 9029085, 9072969, 9307042 and 25 more]; CYTH2 [PMID 1652056, 7982920, 8052307, 9029085, 9072969, 9307042 and 27 more]; CYTH3 [PMID 1652056, 7982920, 8052307, 9029085, 9072969, 9307042 and 28 more]; DOK1 [PMID 1652056, 7982920, 8052307, 9029085, 9307042, 9593664 and 25 more]; EPS8 [PMID 1652056, 7982920, 8052307, 9029085, 9307042, 9593664 and 29 more]; GAB1 [PMID 1372019, 1374684, 1381348, 1652056, 2466336, 2833705 and 152 more]; GSN [PMID 1652056, 7982920, 8052307, 8744948, 9029085, 9307042 and 24 more]; HRAS [PMID 1371879, 1377053, 1379346, 1549362, 1569084, 1652056 and 202 more]; ITK [PMID 1652056, 7518558, 7982920, 8052307, 8629002, 8630736 and 29 more]; KRAS [PMID 1371879, 1377053, 1569084, 1708307, 1721591, 1898771 and 117 more]; MTOR [PMID 1652056, 7982920, 8052307, 9029085, 9307042, 9593664 and 27 more]; NFATC2 [PMID 1708307, 8125934, 8316840, 8903320, 9115251, 9398617 and 14 more]; NRAS [PMID 1371879, 1377053, 1379346, 1569084, 1708307, 1721591 and 125 more]; PDPK1 [PMID 1372019, 1374684, 1381348, 1652056, 2466336, 2833705 and 151 more]; PIK3CA [PMID 1375946, 1381348, 1652056, 1718989, 7499247, 7513258 and 55 more]; PRKCA [PMID 1374290, 1376928, 1599430, 1705565, 1708307, 2011584 and 47 more].
- VAV1 changes the state of PRKCB [PMID 1374290, 1376928, 1599430, 1705565, 1708307, 2011584 and 38 more]; PRKCD [PMID 1374290, 1376928, 1599430, 1705565, 1708307, 2011584 and 47 more]; PRKCE [PMID 1374290, 1376928, 1599430, 1705565, 1708307, 2011584 and 38 more]; PRKCG [PMID 1374290, 1376928, 1599430, 1705565, 1708307, 2011584 and 28 more]; PRKCH [PMID 1374290, 1376928, 1599430, 1705565, 1708307, 2011584 and 25 more]; PRKCQ [PMID 1374290, 1376928, 1599430, 1705565, 1708307, 2011584 and 40 more]; PRRT2 [PMID 1708307, 8125934, 8316840, 8903320, 9115251, 9398617 and 15 more]; RAC1 [PMID 1372019, 1374684, 1381348, 1652056, 2466336, 2833705 and 385 more]; RASGRP1 [PMID 1374290, 1376928, 1599430, 1705565, 1708307, 2011584 and 41 more]; RASGRP2 [PMID 1374290, 1376928, 1599430, 1705565, 1708307, 2011584 and 35 more]; RRAS [PMID 1708307, 8125934, 8316840, 8903320, 9115251, 9228027 and 22 more]; SGK1 [PMID 1652056, 7982920, 8052307, 9029085, 9307042, 9593664 and 25 more]; SOS1 [PMID 1372019, 1374684, 1381348, 1652056, 2466336, 2833705 and 158 more]; TRPC3 [PMID 1374290, 1376928, 1599430, 1705565, 1708307, 2011584 and 36 more]; VAV2 [PMID 1372019, 1374684, 1381348, 1652056, 2466336, 2833705 and 152 more].
- VAV2 changes the state of RAC1 [PMID 7479768, 7627555, 7721814, 7753201, 7980444, 8276860 and 234 more].
- WASL changes the state of ACTR2, ACTR3, ARPC1B, ARPC2, ARPC3, ARPC4, ARPC5 [PMID 10219243, 10995437, 11907268, 12181570, 14699061, 15048123 and 9 more]; RAC1 [PMID 7753201, 7980444, 8276860, 8297393, 8352776, 8643598 and 59 more].
- YES1 changes the state of ARFGAP1 [PMID 1708307, 8125934, 8316840, 8903320, 9115251, 9388229 and 14 more]; CALM1, CALM2, CALM3 [PMID 1708307, 8125934, 8316840, 8903320, 9115251, 9398617 and 16 more]; CHN2 [PMID 1708307, 8125934, 8316840, 8903320, 9115251, 9398617 and 14 more]; HRAS [PMID 1379346, 1708307, 7637786, 7684828, 7828890, 8125934 and 44 more]; KRAS [PMID 1708307, 8125934, 8316840, 8903320, 9115251, 9398617 and 18 more]; NFATC2 [PMID 1708307, 8125934, 8316840, 8903320, 9115251, 9398617 and 14 more]; NRAS [PMID 1379346, 1708307, 8125934, 8316840, 8903320, 9115251 and 24 more]; PRKCA [PMID 1334462, 1708307, 2196173, 8125934, 8316840, 8319594 and 26 more]; PRKCB [PMID 1334462, 1708307, 2196173, 8125934, 8316840, 8319594 and 20 more]; PRKCD [PMID 1334462, 1708307, 2196173, 7499357, 7935392, 8125934 and 35 more]; PRKCE [PMID 1334462, 1708307, 2196173, 7737351, 8125934, 8316840 and 25 more]; PRKCG [PMID 1708307, 8125934, 8316840, 8319594, 8903320, 9115251 and 16 more]; PRKCH [PMID 1708307, 8125934, 8316840, 8319594, 8903320, 9115251 and 14 more]; PRKCQ [PMID 1334462, 1708307, 2196173, 3919143, 8125934, 8316840 and 27 more]; PRRT2 [PMID 1708307, 8125934, 8316840, 8903320, 9115251, 9398617 and 15 more]; RAC1 [PMID 1374684, 1381348, 2466336, 2833705, 7543144, 7624799 and 180 more]; RASGRP1 [PMID 1334462, 1708307, 2196173, 8125934, 8316840, 8903320 and 21 more]; RASGRP2 [PMID 1334462, 1708307, 2196173, 8125934, 8316840, 8903320 and 21 more]; RHOA [PMID 1374684, 1381348, 2466336, 2833705, 7479768, 7543144 and 198 more]; RRAS [PMID 1708307, 7997267, 8125934, 8316840, 8903320, 9032297 and 26 more]; STAT3 [PMID 9344858, 9355737, 9484840, 10207096, 10358045, 10815799 and 13 more]; TRPC3 [PMID 1334462, 1708307, 2196173, 8125934, 8316840, 8903320 and 19 more]; VAV2 [PMID 1374684, 1381348, 2466336, 2833705, 7543144, 7624799 and 131 more].
- YWHAB changes the state of MAPK1, MAPK3 [PMID 1330321, 3287375, 7898932, 7992057, 8223433, 8226933 and 102 more].
- ZAP70 changes the state of ARFGAP1 [PMID 1708307, 8125934, 8316840, 8903320, 9115251, 9388229 and 14 more]; CALM1, CALM2, CALM3 [PMID 1708307, 1883394, 8125934, 8316840, 8903320, 9115251 and 31 more]; CHN2 [PMID 1708307, 8125934, 8316840, 8903320, 9115251, 9398617 and 14 more]; HRAS [PMID 1379346, 1708307, 7637786, 7684828, 7828890, 8125934 and 44 more]; KRAS [PMID 1708307, 8125934, 8316840, 8903320, 9115251, 9398617 and 16 more]; MAPK1, MAPK3 [PMID 1330321, 1883394, 7898932, 7992057, 8125934, 8223433 and 84 more]; NFATC2 [PMID 1708307, 1883394, 8125934, 8316840, 8903320, 9115251 and 32 more]; NRAS [PMID 1379346, 1708307, 8125934, 8316840, 8903320, 9115251 and 24 more]; PRKCA [PMID 1708307, 1883394, 8125934, 8316840, 8319594, 8486706 and 37 more]; PRKCB [PMID 1708307, 1883394, 8125934, 8316840, 8319594, 8903320 and 33 more]; PRKCD [PMID 1708307, 1883394, 7935392, 8125934, 8316840, 8319594 and 37 more]; PRKCE [PMID 1708307, 7737351, 8125934, 8316840, 8319594, 8486706 and 20 more]; PRKCG [PMID 1708307, 1883394, 8125934, 8316840, 8319594, 8903320 and 31 more]; PRKCH [PMID 1708307, 8125934, 8316840, 8319594, 8903320, 9115251 and 14 more]; PRKCQ [PMID 1708307, 3919143, 8125934, 8316840, 8319594, 8903320 and 20 more]; PRRT2 [PMID 1708307, 1883394, 8125934, 8316840, 8903320, 9115251 and 30 more]; RASGRP1 [PMID 1708307, 8125934, 8316840, 8903320, 9115251, 9398617 and 15 more]; RASGRP2 [PMID 1708307, 1883394, 8125934, 8316840, 8903320, 9115251 and 30 more]; RRAS [PMID 1708307, 8125934, 8316840, 8903320, 9115251, 9228027 and 22 more]; SPHK1 [PMID 1883394, 8125934, 9846481, 10463951, 10677043, 11287959 and 11 more]; TRPC3 [PMID 1708307, 8125934, 8316840, 8903320, 9115251, 9398617 and 14 more].
- ABL1 controls phosphorylation of ABI1 [PMID 11777939, 12181570, 14765121, 15039778, 15048123, 15657136 and 33 more]; PDGFRB [PMID 18491316, 19275932, 24927040, 25884760]; PLCG1 [PMID 8657103, 12601080, 12652307, 15316024, 15592455, 15951569 and 27 more]; SOS1 [PMID 15039778]; WASF2 [PMID 11777939, 12181570, 14765121, 15039778, 15048123, 15657136 and 1 more].
- AFDN controls phosphorylation of PDGFRB [PMID 7545675, 11896619, 17971444].
- Each of ARF6, ITGAV, ITGB3, PRKCA, PRKCB, PRRT2, RAP1A, RHOA, SFN, SHC1, SOS1, STAT1, YWHAB, YWHAE, YWHAG, YWHAH, YWHAQ, YWHAZ controls phosphorylation of MAPK1, MAPK3 [PMID 1330321, 7898932, 7992057, 8223433, 8226933, 8248196 and 68 more].
- BAIAP2 controls phosphorylation of ABI1, WASF2 [PMID 11777939, 12181570, 14765121, 15039778, 15048123, 15657136].
- Each of BLK, FGR, YES1 controls phosphorylation of ABL1 [PMID 11847100, 16076903, 16787943]; AFDN [PMID 17971444]; DOK1 [PMID 11489946, 11841937, 16537894]; PRKCD [PMID 10319993]; STAT3 [PMID 9344858, 9484840, 10207096, 10815799, 11404481, 12529382 and 1 more]; VAV2 [PMID 9620684, 11389443, 16537894].
- BLNK controls phosphorylation of VAV2 [PMID 9620684, 11389443, 16537894].
- BRAF controls phosphorylation of MAP2K1 [PMID 1330321, 7706312, 7731720, 7731726, 7760835, 7898932 and 151 more]; MAP2K2 [PMID 7706312, 7731720, 7760835, 7898932, 8223433, 8607979 and 93 more]; MAPK1, MAPK3 [PMID 1330321, 7898932, 7992057, 8223433, 8226933, 8248196 and 68 more].
- CSK controls phosphorylation of BLK, FGR [PMID 1696179, 2415973, 7477410, 7730365, 9425276, 9742401 and 7 more]; FYN [PMID 1533589, 1696179, 1699196, 1985196, 2415973, 7477410 and 29 more]; HCK [PMID 1696179, 2415973, 7477410, 7730365, 9425276, 9742401 and 68 more]; LCK [PMID 1639064, 1696179, 2141684, 2415973, 2503711, 3352600 and 74 more]; LYN [PMID 1696179, 2415973, 7477410, 7499277, 7730365, 9425276 and 8 more]; SRC [PMID 1383688, 1696179, 2136766, 2415973, 7477410, 7578094 and 404 more]; YES1 [PMID 1696179, 2415973, 7477410, 7690925, 7730365, 9425276 and 29 more].
- EIF2AK2 controls phosphorylation of STAT3 [PMID 9343414, 11404481].
- FYN controls phosphorylation of ABL1 [PMID 8441409, 11847100, 12522270, 12644574, 15592455, 16076903 and 59 more]; AFDN [PMID 17971444]; DOK1 [PMID 11489946, 11841937, 16537894]; PRKCD [PMID 10319993]; STAT3 [PMID 8626374, 9153303, 9305919, 9344858, 9484840, 9724754 and 409 more]; VAV2 [PMID 8986718, 9620684, 11007481, 11389443, 16537894].
- GRB2 controls phosphorylation of MAPK1, MAPK3 [PMID 1330321, 7898932, 7992057, 8223433, 8226933, 8248196 and 72 more].
- HCK controls phosphorylation of ABL1 [PMID 8441409, 11847100, 12522270, 12644574, 15592455, 16076903 and 59 more]; AFDN [PMID 17971444]; DOK1 [PMID 11489946, 11841937, 16537894]; PRKCD [PMID 10319993]; STAT3 [PMID 9344858, 9484840, 10207096, 10815799, 11404481, 12529382 and 1 more]; VAV2 [PMID 9620684, 11389443, 16537894].
- HRAS controls phosphorylation of BRAF [PMID 1386920, 8073291, 8601312, 9560161, 11278445, 12917261 and 10 more]; RAF1 [PMID 1386920, 1639773, 1708096, 1990291, 1996324, 7760835 and 23 more].
- JAK2 controls phosphorylation of STAT3 [PMID 7722452, 8626374, 8631962, 8782827, 9038232, 9153303 and 435 more]; VAV2 [PMID 9620684, 11389443, 16537894].
- Each of KRAS, NRAS controls phosphorylation of BRAF [PMID 1386920, 8073291, 8601312, 9560161, 11278445, 12917261 and 10 more]; RAF1 [PMID 1386920, 1639773, 1708096, 1990291, 1996324, 7760835 and 20 more].
- KSR1 controls phosphorylation of BRAF [PMID 8601312, 12932319, 15710605, 19541618, 19933846]; MAPK1, MAPK3 [PMID 1330321, 7898932, 7992057, 8223433, 8226933, 8248196 and 68 more]; RAF1 [PMID 1990291, 7477354, 7760835, 8180183, 8332195, 8503013 and 13 more].
- LCK controls phosphorylation of ABL1 [PMID 11847100, 16076903, 16787943]; AFDN [PMID 17971444]; DOK1 [PMID 11489946, 11841937, 16537894]; PRKCD [PMID 10319993]; STAT3 [PMID 7528668, 7544001, 7568001, 7719937, 7719938, 9153303 and 10 more]; VAV2 [PMID 8986718, 9620684, 11007481, 11389443, 16537894].
- LYN controls phosphorylation of ABL1 [PMID 8441409, 11847100, 12522270, 12644574, 15592455, 16076903 and 59 more]; AFDN [PMID 17971444]; DOK1 [PMID 11071635, 11489946, 11825908, 11841937, 16537894]; PRKCD [PMID 10319993]; STAT3 [PMID 9344858, 9484840, 10207096, 10815799, 11404481, 12529382 and 1 more]; VAV2 [PMID 9620684, 11389443, 16537894].
- MAP2K1 controls phosphorylation of MAPK1 [PMID 1330321, 1381507, 7559390, 7651428, 7898932, 7992057 and 938 more]; MAPK3 [PMID 1330321, 1381507, 1835084, 7535768, 7559390, 7651428 and 1060 more].
- MAP2K2 controls phosphorylation of MAPK1 [PMID 1330321, 1381507, 7559390, 7651428, 7898932, 7992057 and 110 more]; MAPK3 [PMID 1330321, 1381507, 1835084, 7535768, 7559390, 7651428 and 1059 more].
- MAP2K4 controls phosphorylation of MAPK10 [PMID 8878481, 9162092, 9362518, 10318845, 10748139, 11062067 and 68 more]; MAPK8 [PMID 7600581, 7600582, 7652575, 7839144, 7992057, 8137421 and 301 more]; MAPK9 [PMID 7600581, 7600582, 7992057, 8878481, 9162092, 9305638 and 122 more].
- MAP2K7 controls phosphorylation of MAPK10 [PMID 8878481, 9162092, 9362518, 10318845, 10748139, 11062067 and 53 more]; MAPK8 [PMID 7839144, 8137421, 8878481, 9162092, 9312068, 9362518 and 249 more]; MAPK9 [PMID 8878481, 9162092, 9362518, 10318845, 10748139, 11062067 and 94 more].
- MAPK1 controls phosphorylation of BRAF [PMID 8621729, 14654779, 15302935, 15664191, 16508002, 16964243 and 22 more]; ELK1 [PMID 7588619, 7889942, 8007980, 8262053, 8386592, 8477450 and 42 more]; FOS [PMID 7588633, 7816602, 12134156, 12972619, 16055710, 17018293 and 8 more]; KSR1, MAP2K2 [PMID 19541618]; MAP2K1 [PMID 8013650, 8114697, 9351825, 10567369, 12609978, 14993270 and 18 more]; RAF1 [PMID 14654779, 15664191, 16407412, 19541618, 19933846, 20674547]; STAT3 [PMID 7543024, 9153303, 9305919, 9343414, 10521505, 10542198 and 186 more].
- MAPK10 controls phosphorylation of JUND [PMID 14523011, 16076903]; JUN [PMID 7600582, 7992057, 9184210, 9305638, 9315636, 9407028 and 28 more].
- MAPK3 controls phosphorylation of BRAF [PMID 8621729, 14654779, 15302935, 15664191, 16508002, 16964243 and 28 more]; ELK1 [PMID 7588619, 7889942, 8007980, 8262053, 8386592, 8477450 and 42 more]; FOS [PMID 7588633, 7816602, 12134156, 12972619, 16055710, 16464862 and 9 more]; KSR1, MAP2K2 [PMID 19541618]; MAP2K1 [PMID 8013650, 8114697, 9351825, 10567369, 12609978, 14993270 and 14 more]; RAF1 [PMID 9933647, 14654779, 15642359, 15664191, 16093354, 16407412 and 22 more]; STAT3 [PMID 7543024, 9153303, 9305919, 9343414, 10521505, 10542198 and 186 more].
- MAPK8 controls phosphorylation of JUND [PMID 14523011, 14676207, 15302935, 16007120, 16076903, 17001009 and 40 more]; JUN [PMID 1496019, 1922387, 7600582, 7652575, 7737130, 7744008 and 188 more].
- MAPK9 controls phosphorylation of JUND [PMID 14523011, 16076903]; JUN [PMID 1496019, 1922387, 7486667, 7600582, 7737130, 7744008 and 178 more].
- PAK1 controls phosphorylation of ARHGDIA [PMID 15225553, 18768928, 20028975, 23312004, 23749302, 23911959 and 9 more]; RAF1 [PMID 9234708, 9823899, 9933647, 10712905, 10801448, 10998357 and 75 more].
- PDGFB controls phosphorylation of BLK, FGR, FYN, HCK, LCK, LYN, SRC, YES1 [PMID 1696179, 2415973, 7477410, 7730365, 9425276, 9742401 and 7 more]; JAK2 [PMID 8657151, 10207096, 12529382, 15322111]; PAG1 [PMID 14967142]; STAT1 [PMID 9484840, 10207096, 10380880]; STAT3 [PMID 9343414, 9344858, 9484840, 10207096, 10815799, 11404481 and 2 more]; STAT5A, STAT5B [PMID 8703030, 9484840, 10642538].
- PDGFRB controls phosphorylation of BLK, FGR, HCK, LCK, LYN, YES1 [PMID 1696179, 2415973, 7477410, 7730365, 9425276, 9742401 and 7 more]; FYN [PMID 1696179, 2415973, 7477410, 7730365, 9425276, 9742401 and 9 more]; JAK2 [PMID 8657151, 10207096, 12529382, 15322111]; PAG1 [PMID 14967142]; SRC [PMID 1696179, 2136766, 2415973, 7477410, 7578094, 7730365 and 377 more]; STAT1 [PMID 9153303, 9484840, 10207096, 10380880]; STAT3 [PMID 9153303, 9343414, 9344858, 9484840, 10207096, 10815799 and 3 more]; STAT5A, STAT5B [PMID 8703030, 9153303, 9484840, 10508235, 10642538].
- Each of PIK3CA, PIK3CB, PIK3CG, PIK3R1, PIK3R6 controls phosphorylation of SOS1 [PMID 10499589, 10633072, 11777939, 12515821, 15107862].
- PIN1 controls phosphorylation of BRAF [PMID 19933846]; RAF1 [PMID 12932319, 15664191, 19933846].
- PLCG1 controls phosphorylation of ABL1 [PMID 12652307].
- PPP2CA controls phosphorylation of BRAF [PMID 8637718, 11325826, 11494123, 11756411, 12932319, 14530258 and 19 more]; KSR1 [PMID 11741534, 12932319, 12932339]; RAF1 [PMID 7760835, 8601312, 8637718, 10205168, 11325826, 11494123 and 26 more].
- PPP2R1A controls phosphorylation of BRAF [PMID 8637718, 11325826, 11494123, 11756411, 12932319, 14530258 and 20 more]; KSR1 [PMID 11741534, 12932319, 12932339]; RAF1 [PMID 7760835, 8601312, 8637718, 10205168, 11325826, 11494123 and 27 more].
- PPP2R2B controls phosphorylation of BRAF [PMID 17097148, 19933846]; KSR1 [PMID 11741534, 12932319]; RAF1 [PMID 7760835, 8601312, 10205168, 12932319, 15664191, 17097148 and 3 more].
- PTK2B controls phosphorylation of BLK, FGR, FYN, HCK, LCK, LYN, SRC, YES1 [PMID 11160627, 11230698, 11709084, 11726541, 17349748].
- PTPN11 controls phosphorylation of PAG1 [PMID 14967142]; PDGFRB [PMID 7545675, 11896619, 17971444, 18483217].
- PTPRJ controls phosphorylation of PDGFRB [PMID 10821867].
- RAC1 controls phosphorylation of ABI1, WASF2 [PMID 11777939, 12181570, 14765121, 15039778, 15048123, 15657136]; MAPK10 [PMID 8878481, 9362518, 10318845, 10748139, 11279271, 11389443 and 19 more]; MAPK8 [PMID 7600581, 7600582, 7652575, 8805275, 8878481, 8910292 and 50 more]; MAPK9 [PMID 8878481, 9362518, 10318845, 10748139, 11279271, 11389443 and 20 more].
- RAF1 controls phosphorylation of MAP2K1 [PMID 1330321, 7706312, 7731720, 7731726, 7760835, 7898932 and 163 more]; MAP2K2 [PMID 7706312, 7731720, 7760835, 7898932, 8223433, 8607979 and 39 more]; MAPK1, MAPK3 [PMID 1330321, 7898932, 7992057, 8223433, 8226933, 8248196 and 70 more].
- S1PR1 controls phosphorylation of BLK, FGR, FYN, HCK, LCK, LYN, SRC, YES1 [PMID 11160627, 11230698, 11709084, 11726541, 17349748]; MAPK1, MAPK3 [PMID 1330321, 7898932, 7992057, 8223433, 8226933, 8248196 and 68 more].
- SLA controls phosphorylation of BLK, FGR, FYN, HCK, LCK, LYN, SRC, YES1 [PMID 1696179, 2415973, 7477410, 7730365, 9425276, 9742401 and 7 more].
- SRC controls phosphorylation of ABL1 [PMID 10635328, 11847100, 16076903, 16787943, 22975324, 32393599]; AFDN [PMID 17971444]; DOK1 [PMID 10688886, 11489946, 11551902, 11841937, 15570572, 15592455 and 18 more]; PRKCD [PMID 10319993, 15133032, 15811957, 16464493, 16493040, 16497976 and 63 more]; STAT3 [PMID 8626374, 9153303, 9154828, 9305919, 9344858, 9484840 and 412 more]; VAV2 [PMID 8986718, 9099726, 9620684, 9822605, 10395673, 11007481 and 5 more].
- SYK controls phosphorylation of VAV2 [PMID 8986718, 9620684, 11007481, 11389443, 16537894].
- ABL1 controls transport of ABI1, BRK1, CYFIP2, NCKAP1, WASF2 [PMID 11777939, 12181570, 14765121, 15039778, 15048123, 15657136].
- BAIAP2 controls transport of ABI1, BRK1, CYFIP2, NCKAP1, WASF2 [PMID 11777939, 12181570, 14765121, 15039778, 15048123, 15657136 and 5 more].
- DOK1 controls transport of CSK [PMID 16537894].
- Each of HRAS, KRAS, NRAS controls transport of BRAF [PMID 8073291, 8601312, 12932319, 14970219, 15710605, 16135787 and 4 more]; RAF1 [PMID 1639773, 1708096, 1990291, 1996324, 7760835, 8180183 and 13 more]; SFN, YWHAB, YWHAE, YWHAG, YWHAH, YWHAQ, YWHAZ [PMID 7760835, 8601312, 10205168, 12932319, 15710605, 19541618 and 2 more].
- KSR1 controls transport of BRAF [PMID 8601312, 12068308, 12932319, 15035987, 15710605, 16364920 and 16 more]; RAF1 [PMID 1990291, 7760835, 8180183, 8332195, 8503013, 8601312 and 27 more]; SFN, YWHAE, YWHAG, YWHAH, YWHAQ, YWHAZ [PMID 7760835, 8601312, 10205168, 12932319, 15710605, 19541618 and 2 more]; YWHAB [PMID 7760835, 8601312, 10205168, 12068308, 12932319, 15035987 and 20 more].
- PDGFB controls transport of SPHK1 [PMID 10463951]; STAT1 [PMID 9484840, 10207096, 10380880].
- PDGFRB controls transport of SPHK1 [PMID 10463951]; STAT1 [PMID 9153303, 9484840, 10207096, 10380880].
- PIN1 controls transport of BRAF [PMID 19933846]; RAF1, SFN, YWHAB, YWHAE, YWHAG, YWHAH, YWHAQ, YWHAZ [PMID 12932319, 15664191, 19933846].
- PLCG1 controls transport of SPHK1 [PMID 10463951].
- Each of PPP2CA, PPP2R1A controls transport of BRAF [PMID 19933846]; RAF1 [PMID 7760835, 8601312, 10205168, 12932319, 15664191, 19541618 and 3 more]; SFN, YWHAE, YWHAG, YWHAH, YWHAQ, YWHAZ [PMID 7760835, 8601312, 10205168, 12932319, 15664191, 19541618 and 2 more]; YWHAB [PMID 7760835, 8601312, 10205168, 11741534, 12932319, 12932339 and 4 more].
- PPP2R2B controls transport of BRAF [PMID 19933846]; RAF1, SFN, YWHAB, YWHAE, YWHAG, YWHAH, YWHAQ, YWHAZ [PMID 7760835, 8601312, 10205168, 12932319, 15664191, 19541618 and 2 more].
- RAC1 controls transport of ABI1, WASF2 [PMID 11777939, 12181570, 14765121, 15039778, 15048123, 15657136 and 5 more]; BRK1, CYFIP2, NCKAP1 [PMID 11777939, 12181570, 14765121, 15039778, 15048123, 15657136 and 6 more].
- ELK1 controls expression of ACTA2, TAGLN [PMID 15014501]; FOS [PMID 1310326, 7588619, 7889942, 8007980, 8262053, 8386592 and 9 more].
- JUN controls expression of MYC [PMID 7477410, 11389443, 11847100, 14523011, 16076903, 18347071 and 1 more].
- JUND controls expression of MYC [PMID 1630819, 3045126, 3677090, 7477410, 9671459, 9727977 and 22 more].
- MYOCD controls expression of ACTA2, TAGLN [PMID 15014501].
- SRF controls expression of ACTA2, TAGLN [PMID 15014501]; FOS [PMID 1310326, 7588619, 7600583, 7889942, 8007980, 8262053 and 15 more].
- Each of GAB1, GRAP2, GRB2, HRAS, KRAS, LAT, LCK, LCP2, NHERF1, NHERF2, NRAS, PDGFB, PDGFRB, PIK3CB, PIK3CG, PIK3R6, PTPN11, SOS1, SRC, VAV1 catalyses a step that precedes the step catalysed by JAK2, SHC1 [PMID 1652056, 7556092, 7982920, 8052307, 8643691, 9029085 and 34 more].
- Each of PIK3CA, PIK3R1 catalyses a step that precedes the step catalysed by JAK2, SHC1 [PMID 1652056, 7556092, 7982920, 8052307, 8643691, 8744948 and 36 more].
- PTEN catalyses a step that precedes the step catalysed by JAK2, SHC1 [PMID 1652056, 7556092, 7612269, 7982920, 8034732, 8052307 and 43 more].
- sphingosine is consumed under control of SPHK1 [PMID 8413613, 10463951].
- sphingosine is used to produce sphingosine 1-phosphate [PMID 8413613, 10463951, 12531554, 16520486, 16584625, 16996023].
- Each of BLK, CBL, FGR, FYN, GRAP2, HCK, ITK, KIRREL1, LAT, LCK, LCP2, NPHS1, NPHS2, PDGFB, PDGFRB, SRC, VAV1, YES1, ZAP70 controls production of 1D-myo-inositol 1,4,5-trisphosphate [PMID 1708307, 8125934, 8316840, 8903320, 9115251, 9398617 and 13 more].
- Each of BLNK, BTK, LYN, SYK controls production of 1D-myo-inositol 1,4,5-trisphosphate [PMID 1319997, 1708307, 2558572, 3144974, 8125934, 8316840 and 20 more].
- Each of PLCB1, PLCB2, PLCB3 controls production of 1D-myo-inositol 1,4,5-trisphosphate [PMID 1319997, 1328213, 1708307, 2558572, 3144974, 7683662 and 35 more].
- PLCG1 controls production of 1D-myo-inositol 1,4,5-trisphosphate [PMID 1319997, 1708307, 2558572, 3144974, 7486687, 8050374 and 34 more].
- PLCG2 controls production of 1D-myo-inositol 1,4,5-trisphosphate [PMID 1319997, 1708307, 2558572, 3144974, 8125934, 8316840 and 28 more].
- SPHK1 controls production of sphingosine 1-phosphate [PMID 8413613, 10463951, 22251058, 26045781].
- Found in complexes with one another: BLK, PDGFB, PDGFRB, RASA1 [PMID 7679113, 11331882, 14681455, 15207811, 18483217].
- Found in complexes with one another: GRB2, PDGFB, PDGFRB, PTPN11, SOS1 [PMID 8112292, 8943348, 9489702, 9716598, 11071869, 11377828 and 7 more].
- Found in complexes with one another: GAB1, NCK1, PDGFB, PDGFRB, WASL [PMID 9135144, 12034353, 18483217].
- Found in complexes with one another: DNM2, DOCK4, GRB2, PDGFB, PDGFRB.
- Found in complexes with one another: GAB1, NCK2, PDGFB, PDGFRB, WASL.
- Found in complexes with one another: NHERF1, PDGFB, PDGFRB, PTEN [PMID 26531778].
- Found in complexes with one another: GRB2, PDGFB, PDGFRB, SHC1, SOS1 [PMID 7556090, 8112292, 9716598, 11377828, 16621671, 18483217].
- Found in complexes with one another: FGR, PDGFB, PDGFRB, RASA1.
- Found in complexes with one another: FYN, PDGFB, PDGFRB, RASA1 [PMID 1544885].
- Found in complexes with one another: HCK, PDGFB, PDGFRB, RASA1.
- Found in complexes with one another: ITGAV, ITGB3, PDGFB, PDGFRB [PMID 2478219, 7532190, 7691831, 8798654, 9256478, 10037797 and 17 more].